L-isoleucine biosynthesis in Rhizobium etli (strain CIAT 652)

Class: Amino-acid biosynthesis

Sub-pathway: L-isoleucine from 2-oxobutanoate
Step 2 of 4: Ketol-acid reductoisomerase (NADP(+)), gene ilvC (RHECIAT_CH0002884), UniProt B3PT89, EC 1.1.1.86
  (2R)-2,3-dihydroxy-3-methylbutanoate + NADP(+) = (2S)-2-acetolactate + NADPH + H(+) [RHEA:22068]
  (2R,3R)-2,3-dihydroxy-3-methylpentanoate + NADP(+) = (S)-2-ethyl-2-hydroxy-3-oxobutanoate + NADPH + H(+) [RHEA:13493]
  Cofactors: Mg(2+)
  Evidence for the pathway: by sequence model
Step 3 of 4: Dihydroxy-acid dehydratase, gene ilvD (RHECIAT_CH0001779), UniProt B3PWV1, EC 4.2.1.9
  (2R)-2,3-dihydroxy-3-methylbutanoate => 3-methyl-2-oxobutanoate + H2O [RHEA:24809]
  (2R,3R)-2,3-dihydroxy-3-methylpentanoate => (S)-3-methyl-2-oxopentanoate + H2O [RHEA:27694]
  Cofactors: [2Fe-2S] cluster, Mg(2+)
  Evidence for the pathway: by sequence model
